Senp3: innate immunity interactions
Curated in InnateDB. Organism: Mus musculus.

Senp3 interacts with Il1b (physical association; Il1b dna). chromatin immunoprecipitation assay, macrophage, bone marrow, PMID 21331046
Senp3 interacts with Mir155 (physical association; Mir155 dna). chromatin immunoprecipitation assay, macrophage, bone marrow, PMID 21331046
Senp3 interacts with NR1H2 (physical association). anti tag coimmunoprecipitation, macrophage, ascites, PMID 21331046; anti bait coimmunoprecipitation, PMID 21331046
Senp3 interacts with Nos2 (physical association; Nos2 dna). chromatin immunoprecipitation assay, macrophage, bone marrow, PMID 21331046